H1-1 (H1.1 linker histone, cluster member)
Homo sapiens, PhosphoSitePlus regulatory sites

Protein type: DNA-binding
UniProt: Q02539

Modified sites with a known effect (1):
- S183 phosphorylation: KPKKVAKsPAKAKAV | process: transcription, altered | PMID 20551309
